Deposition of Energy leads to Increase in reactive oxygen and nitrogen species (RONS)
Key event relationship 2616, AOP-Wiki
Upstream event: Deposition of Energy
Downstream event: Increase in reactive oxygen and nitrogen species (RONS)

Part of:
- Ionizing radiation leads to reduced reproduction in Eisenia fetida via reduced spermatogenesis and cocoon hatchability (AOP 444)
- Energy deposition from internalized Ra-226 decay lower oxygen binding capacity of hemocyanin (AOP 473)